MNXR105343: Palmitoyl-CoA:L-carnitine O-palmitoyltransferase Fatty acid metabolism

Reaction: (R)-carnitine (MNXM1105737) + malonyl-CoA (MNXM1106093) + H(+) (MNXM1) = O-malonyl-L-carnitine (MNXM1363764) + CoA (MNXM727276)
Mass and charge balanced.
Compounds:
- (R)-carnitine (MNXM1105737; chebi:16347), C7H15NO3, charge 0, SMILES C[N+](C)(C)C[C@H](O)CC(=O)[O-]
- malonyl-CoA (MNXM1106093; chebi:57384), C24H33N7O19P3S, charge -5, SMILES CC(C)(COP(=O)([O-])OP(=O)([O-])OC[C@H]1O[C@@H](N2C=NC3=C2N=CN=C3N)[C@H](O)[C@@H]1OP(=O)([O-])[O-])[C@@H](O)C(=O)NCCC(=O)NCCSC(=O)CC(=O)[O-]
- H(+) (MNXM1; mnx:PROTON), H, charge 1, SMILES [H+]
- O-malonyl-L-carnitine (MNXM1363764; chebi:85470), C10H17NO6, charge 0, SMILES C[N+](C)(C)C[C@@H](CC(=O)[O-])OC(=O)CC(=O)O
- CoA (MNXM727276; chebi:57287), C21H32N7O16P3S, charge -4, SMILES CC(C)(COP(=O)([O-])OP(=O)([O-])OC[C@H]1O[C@@H](N2C=NC3=C2N=CN=C3N)[C@H](O)[C@@H]1OP(=O)([O-])[O-])[C@@H](O)C(=O)NCCC(=O)NCCS
EC numbers: 2.3.1.21 (carnitine O-palmitoyltransferase)

The same reaction in each source database:
- BiGG r0430 (Palmitoyl-CoA:L-carnitine O-palmitoyltransferase Fatty acid metabolism): Coenzyme A + Malonyl-Carnitin = L-Carnitine + Malonyl CoA C24H33N7O19P3S
- BiGG r0431 (Palmitoyl-CoA:L-carnitine O-palmitoyltransferase Fatty acid metabolism): Coenzyme A + Malonyl-Carnitin = L-Carnitine + Malonyl CoA C24H33N7O19P3S
- BiGG r0431_1 (Palmitoyl Coenzyme A:L-Carnitine O-Palmitoyltransferase): Coenzyme A + Malonyl-Carnitin = L-Carnitine + H+ + Malonyl CoA C24H33N7O19P3S
- BiGG r0432 (Palmitoyl-CoA:L-carnitine O-palmitoyltransferase Fatty acid metabolism): L-Carnitine + Malonyl CoA C24H33N7O19P3S = Coenzyme A + Malonyl-Carnitin
- BiGG r0432_1 (Palmitoyl Coenzyme A:L-Carnitine O-Palmitoyltransferase): Coenzyme A + Malonyl-Carnitin = L-Carnitine + H+ + Malonyl CoA C24H33N7O19P3S
- BiGG r0433 (Palmitoyl-CoA:L-carnitine O-palmitoyltransferase Fatty acid metabolism): L-Carnitine + Malonyl CoA C24H33N7O19P3S = Coenzyme A + Malonyl-Carnitin
- BiGG r0433_1 (Palmitoyl Coenzyme A:L-Carnitine O-Palmitoyltransferase): L-Carnitine + H+ + Malonyl CoA C24H33N7O19P3S = Coenzyme A + Malonyl-Carnitin
